A pathway in Homo sapiens.

How the pathway is wired:
- Sulindac-S is converted to Sulindac sulfone (catalysed by CYP1A2)
- Sulindac-S is converted to Sulfindac sulfide (catalysed by MsrA)
- Sulfindac sulfide is converted to Sulindac-R (catalysed by FMO3; PMID 10807940)
- Sulindac-R is converted to Sulindac sulfone (catalysed by (CYP1B1, CYP1A2))
- Sulindac-R is converted to Sulfindac sulfide (catalysed by (MsrB2, MsrB3))

Members (6): CYP1B1, MSRB2, MSRA, FMO3, MSRB3, CYP1A2

Compounds: Sulfindac sulfide (Chemspider 4509492), Sulindac-S (PubChem-compound 11245227), Sulindac-R (PubChem-compound 16046677), Sulindac sulfone (Chemspider 4582441)

Pathway name: Sulindac metabolic pathway
Organism: Homo sapiens. WikiPathways WP2542.
Classified as: xenobiotic metabolic pathway; classic metabolic pathway

Metabolism of sulindac sulfide is catalyzed by MsrA, MsrB2, and MsrB3.

Notes on components:
- Sulindac sulfone: The structure for the sulfone in the paper is inconsistent with the entries in ChemSpider and PubChem; I assume the paper made typographic errors.
Literature for components:
- FMO3: PMID 10807940
References:
- Etienne F et al. (2003) Reduction of Sulindac to its active metabolite, sulindac sulfide: assay and role of the methionine sulfoxide reductase system. Biochem Biophys Res Commun. PMID 14651971
- Brunell D et al. (2011) Studies on the metabolism and biological activity of the epimers of sulindac. Drug Metab Dispos. PMID 21383205
- Hamman MA et al. (2000) Stereoselective sulfoxidation of sulindac sulfide by flavin-containing monooxygenases. Comparison of human liver and kidney microsomes and mammalian enzymes. Biochem Pharmacol. PMID 10807940